MNXR110733: 1-nitronaphthalene,NADPH:oxygen oxidoreductase (RH-hydroxylating or -epoxidizing)

Reaction: H(+) + 1-nitronaphthalene + O2 + NADPH = 1-Nitronaphthalene-7,8-oxide + NADP(+) + H2O
Mass and charge balanced.
Compounds:
- H(+) (MNXM1; mnx:PROTON), H, charge 1, SMILES [H+]
- 1-nitronaphthalene (MNXM5417; chebi:34104), C10H7NO2, charge 0, SMILES O=[N+]([O-])C1=CC=CC2=CC=CC=C21
- O2 (MNXM735438; chebi:15379), O2, charge 0, SMILES O=O
- NADPH (MNXM738702; chebi:57783), C21H26N7O17P3, charge -4, SMILES NC(=O)C1=CN([C@@H]2O[C@H](COP(=O)([O-])OP(=O)([O-])OC[C@H]3O[C@@H](N4C=NC5=C4N=CN=C5N)[C@H](OP(=O)([O-])[O-])[C@@H]3O)[C@@H](O)[C@H]2O)C=CC1
- 1-Nitronaphthalene-7,8-oxide (MNXM5418; chebi:34106), C10H7NO3, charge 0, SMILES O=[N+]([O-])C1=CC=CC2=C1C1OC1C=C2
- NADP(+) (MNXM5; chebi:58349), C21H25N7O17P3, charge -3, SMILES NC(=O)C1=CC=C[N+]([C@@H]2O[C@H](COP(=O)([O-])OP(=O)([O-])OC[C@H]3O[C@@H](N4C=NC5=C4N=CN=C5N)[C@H](OP(=O)([O-])[O-])[C@@H]3O)[C@@H](O)[C@H]2O)=C1
- H2O (WATER; mnx:WATER), H2O, charge 0, SMILES [H]O[H]
EC numbers: 1.14.14.-; 1.14.14.1 (unspecific monooxygenase)

The same reaction in each source database:
- KEGG R07021 (1-nitronaphthalene,NADPH:oxygen oxidoreductase (RH-hydroxylating or -epoxidizing)): 1-Nitronaphthalene + NADPH + Oxygen + H+ <=> 1-Nitronaphthalene-7,8-oxide + NADP+ + H2O
- ModelSEED rxn04828 (1-nitronaphthalene, NADPH:oxygen oxidoreductase (RH-hydroxylating or -epoxidizing); -epoxidizing); 1-Nitronaphthalene, NADPH:oxygen oxidoreductase (RH-hydroxylating or; R07021): NADPH + O2 + H+ + 1-Nitronaphthalene = H2O + NADP + 1-Nitronaphthalene-7,8-oxide
- VMH HMR_7082: O2 + 2 h + Nicotinamide adenine dinucleotide phosphate - reduced + 1-nitronaphthalene => Water + Nicotinamide adenine dinucleotide phosphate + 1-Nitronaphthalene-7,8-Oxide
